Caption: Diagram depicting [1,2-13C2]-glucose metabolism through glycolysis and the pentose phosphate pathway (PPP) with the resulted labeling pattern of lactate C3. As a consequence of the higher activity of glycolysis relative to PPP in normal cells, the contribution of the doublet (D23) to the total NMR signal of lactate C3 is significantly more prominent than the singlet (S3). HK: hexokinase, G-6PDH: glucose 6-phosphate dehydrogenase, 6PGDH: 6-phosphogluconate dehydrogenase, PGI: phosphoglucose isomerase, LDH: lactate dehydrogenase, Glc: glucose, Glc-6-P: glucose 6-phosphate, F6P: fructose 6-phosphate, G3P: glyceraldehyde 3-phosphate, 6PG: 6-phosphogluconate, R5P: ribose 5-phosphate, PYR: pyruvate, LAC: lactate. Open circles denote carbon 12, filled circles denote carbon 13.
Paper: Glucose Metabolism via the Pentose Phosphate Pathway, Glycolysis and Krebs Cycle in an Orthotopic Mouse Model of Human Brain Tumors. Isaac Marin-Valencia, et al. NMR Biomed. ;25(10):1177-1186. PMC3670098, FIGURE 1
Pathway figure: Diagram depicting [1,2-13C2]-glucose metabolism through glycolysis and the pentose phosphate pathway (PPP) with the resulted labeling pattern of lactate C3
